Relations of Homo sapiens RNF148 in Comparative Toxicogenomics Database, through Pathway Commons

RNF148 is affected by 17beta-hydroxy-5alpha-androstan-3-one [PMID 29581250]; Delta(9)-tetrahydrocannabinol [PMID 16616335, 29691375]; bis(2-ethylhexyl) phthalate [PMID 31163220].